Organism: Galdieria sulphuraria (Red alga)

Sub-pathway: L-valine from pyruvate
Step 1 of 4: Acetolactate synthase small subunit, gene ilvH, UniProt Q9MS98, EC 2.2.1.6
  2 pyruvate + H(+) = (2S)-2-acetolactate + CO2 [RHEA:25249]
  Location: Plastid, chloroplast

Pathway: L-valine biosynthesis (amino-acid biosynthesis) in Galdieria sulphuraria (Red alga).
